Organism: Bacillus subtilis 168
Source: SubtiWiki functional category

Genes and their functions:
- ykuQ (BSU_14180): biosynthesis of lysine and peptidoglycan
   product: tetrahydrodipicolinate acetylase
   EC: 2.3.1.89
   reaction: (S)-2,3,4,5-tetrahydrodipicolinate + acetyl-CoA + H2O => CoA + L-2-acetamido-6-oxoheptanedioate (according to UniProt)
   essential: yes

Category: Biosynthesis/ acquisition of lysine/ threonine/ based on similarity

Parent categories: Metabolism > Amino acid/ nitrogen metabolism > Biosynthesis/ acquisition of amino acids
